iAF987: Valine, leucine and isoleucine degradation
Organism: Geobacter metallireducens GS-15
7 reactions and 9 genes.

- 3-Methylbut-2-enoyl-CoA + ATP + Bicarbonate → 3-Methylglutaconyl-CoA + ADP + H+ + Phosphate in the cytosol. Methylcrotonoyl-CoA carboxylase (EC 6.4.1.4), encoded by mccA and mccB.
- 3-Methylglutaconyl-CoA + H2O ⇌ Hydroxymethylglutaryl CoA in the cytosol. Methylglutaconyl-CoA hydratase (EC 4.2.1.18), encoded by Gmet_3291.
- Hydroxymethylglutaryl CoA → Acetoacetate + Acetyl-CoA in the cytosol. Hydroxymethylglutaryl-CoA lyase (EC 4.1.3.4), encoded by Gmet_3293.
- 2-Oxobutanoate + CoA + NAD+ → CO2 + NADH + Propanoyl-CoA in the cytosol. 2-Oxobutanoate dehydrogenase, cytosolic, encoded by (bkdA and bkdB and bkdF and lpdA-1) or (bkdA and bkdB and bkdF and lpdA-2).
- (S)-3-Methyl-2-oxopentanoate + CoA + NAD+ → 2-Methylbutanoyl-CoA + CO2 + NADH in the cytosol. 2-oxoisovalerate dehydrogenase (acylating; 3-methyl-2-oxopentanoate) (EC 1.2.1.25), encoded by (bkdA and bkdB and bkdF and lpdA-1) or (bkdA and bkdB and bkdF and lpdA-2).
- 4-Methyl-2-oxopentanoate + CoA + NAD+ → CO2 + Isovaleryl-CoA + NADH in the cytosol. 2-oxoisovalerate dehydrogenase (acylating; 4-methyl-2-oxopentaoate) (EC 1.2.1.25), encoded by (bkdA and bkdB and bkdF and lpdA-1) or (bkdA and bkdB and bkdF and lpdA-2).
- 3-Methyl-2-oxobutanoate + CoA + NAD+ → CO2 + Isobutyryl-CoA + NADH in the cytosol. 2-oxoisovalerate dehydrogenase (acylating; 3-methyl-2-oxobutanoate) (EC 1.2.1.25), encoded by (bkdA and bkdB and bkdF and lpdA-1) or (bkdA and bkdB and bkdF and lpdA-2).